Chorismate biosynthesis in Burkholderia pseudomallei (strain 1106a)

Class: Metabolic intermediate biosynthesis

Sub-pathway: chorismate from D-erythrose 4-phosphate and phosphoenolpyruvate
Step 2 of 7: 3-dehydroquinate synthase, gene aroB (BURPS1106A_3757), UniProt A3P066, EC 4.2.3.4
  7-phospho-2-dehydro-3-deoxy-D-arabino-heptonate = 3-dehydroquinate + phosphate [RHEA:21968]
  Cofactors: Co(2+), Zn(2+), NAD(+)
  Location: Cytoplasm
  Function: Catalyzes the conversion of 3-deoxy-D-arabino-heptulosonate 7-phosphate (DAHP) to dehydroquinate (DHQ).
  Evidence for the pathway: by sequence model
Step 7 of 7: Chorismate synthase, gene aroC (BURPS1106A_1713), UniProt A3NUG3, EC 4.2.3.5
  5-O-(1-carboxyvinyl)-3-phosphoshikimate = chorismate + phosphate [RHEA:21020]
  Cofactors: FMNH2
  Evidence for the pathway: by sequence model
